Pathway figure: Regulation of ENaC and CFTR by SGK1/Nedd4-2
Paper: Rescue of ΔF508-CFTR by the SGK1/Nedd4-2 Signaling Pathway. Hung Caohuy, et al. J Biol Chem. 2009 Sep 11;284(37):25241-25253. PMC2757227, F1
Text mining of the figure suggests these Homo sapiens genes: CFTR, SGK1, PDK1, PDK2

Caption: Schematic diagram of regulation of ENaC and CFTR by SGK1/Nedd4-2. The surface expression of ENaC is controlled by the serum/glucocorticoid inducible kinase SGK1, the upstream signal, and the neural precursor cell-expressed developmentally down-regulated isoform 2 (Nedd4-2), the downstream signal. The solid black arrows trace the signal to a point where phospho-Nedd4-2 releases ENaC, thereby saving it from default ubiquitination and proteasomal destruction. ENaC is then maintained at the plasma membrane. Glucocorticoid-activated ENaC membrane trafficking is blocked by the glucocorticoid receptor antagonist RU38486 and the PI 3-kinase inhibitor LY294002. Alternatively, silencing of endogenous Nedd4-2 by siRNA enhances ENaC trafficking to the plasma membrane. (+) indicates positive regulation, and (−) indicates negative regulation.
